Glycolysis and gluconeogenesis
Mycobacterium tuberculosis pathway, WikiPathways WP1567
Classified as: glycolysis/gluconeogenesis pathway

Glycolysis is the process of converting glucose into pyruvate and generating small amounts of ATP (energy) and NADH (reducing power). It is a central pathway that produces important precursor metabolites: six-carbon compounds of glucose-6P and fructose-6P and three-carbon compounds of glycerone-P, glyceraldehyde-3P, glycerate-3P, phosphoenolpyruvate, and pyruvate [MD:M00001]. Acetyl-CoA, another important precursor metabolite, is produced by oxidative decarboxylation of pyruvate [MD:M00679]. When the enzyme genes of this pathway are examined in completely sequenced genomes, the reaction steps of three-carbon compounds from glycerone-P to pyruvate form a conserved core module [MD:M00002], which is found in almost all organisms and which often corresponds to operon structures in bacterial genomes. Gluconeogenesis is a synthesis pathway of glucose from noncarbohydrate precursors. It is essentially a reversal of glycolysis with minor variations of alternative paths [MD:M00003].

Source KEGG.

How the pathway is wired (the order is not curated; it follows the arrows of the diagram):
1. D-Glucose 1-phosphate <-> [Starch and sucrose metabolism] (maplink;28;7; compound; 50)
2. D-Glucose 1-phosphate <=> alpha-D-glucose-6P (catalysed by pgmA; rn:R00959)
3. alpha-D-glucose-6P -> [Pentose phosphate pathway] (maplink;28;6; compound; 56)
4. alpha-D-glucose-6P <=> Beta-D-Glucose 6-phosphate (catalysed by pgi; rn:R02739)
5. alpha-D-glucose-6P <=> beta-D-fructose-6P (catalysed by pgi; rn:R02740)
6. [Pentose phosphate pathway] -> D-Glyceraldehyde 3-phosphate (maplink;1;6; compound; 90)
7. [Pentose phosphate pathway] -> 2-Phospho-D-glycerate (maplink;20;6; compound; 51)
8. [Pentose phosphate pathway] -> Pyruvate (maplink;12;6; compound; 64)
9. D-Glyceraldehyde 3-phosphate <=> Glycerone phosphate (catalysed by tpi; rn:R01015)
10. D-Glyceraldehyde 3-phosphate => (1,3)-diPhospho-D-glyceroyl (catalysed by gap; rn:R07159)
11. 2-Phospho-D-glycerate <-> 3-Phospho-D-glycerate (catalysed by phosphoglycerate mutase (phosphoglyceromutase) (EC:5.4.2.1); rn:R01518)
12. 2-Phospho-D-glycerate -> Phosphoenolpyruvate (catalysed by eno; rn:R00658)
13. 3-Phospho-D-glycerate => (1,3)-diPhospho-D-glyceroyl (catalysed by pgk; rn:R01512)
14. 3-Phospho-D-glycerate -> [Carbon fixation in photosynthetic organisms] (maplink;42;22; compound; 59)
15. Phosphoenolpyruvate => Pyruvate (catalysed by pykA; rn:R00200)
16. Pyruvate + Thiamin diphosphate -> 2-(alpha-Hydroxyethyl) thiamine diphosphate (catalysed by (pdhA (bkdA), pdhB (bkdB), dehydrogenase (Rv0843), aceE))
17. 2-(alpha-Hydroxyethyl) thiamine diphosphate + Enzyme N6-(lipoyl)lysine => [Dihydrolipoyllysine- residue acetyltransferase] S-acetyldihydrolipoyllysine + Thiamin diphosphate (catalysed by (pdhB (bkdB), aceE, pdhA (bkdA), dehydrogenase (Rv0843)))
18. Beta-D-Glucose 6-phosphate <=> beta-D-fructose-6P (catalysed by pgi; rn:R03321)
19. beta-D-fructose-6P -> beta-D-fructose-(1,6)PP (catalysed by pfkB, pfkA; rn:R04779)
20. beta-D-fructose-(1,6)PP -> beta-D-fructose-6P (catalysed by glpX; rn:R04780)
21. beta-D-fructose-(1,6)PP => beta-D-fructose-6P (catalysed by pfkA)
22. beta-D-fructose-(1,6)PP <=> D-Glyceraldehyde 3-phosphate (also taking part, side not shown in the drawing: Glycerone phosphate; catalysed by fba; rn:R01070)
23. alpha-D-glucose => alpha-D-glucose-6P (catalysed by (ppgK, sugar kinase (EC:2.7.1.2)); rn:R02189)
24. beta-D-glucose -> Beta-D-Glucose 6-phosphate (catalysed by (sugar kinase (EC:2.7.-.-) (Rv0650), ppgK); rn:R02187)
25. Enzyme N6-(dihydrolipoyl)lysine <-> Enzyme N6-(lipoyl)lysine (catalysed by (lpdA, oxidoreductase (Rv0794c), lpd (lpdC)); rn:R07618)
26. Ethanol <-> Acetaldehyde (catalysed by (adh, adhB, adhD, adhA, adhE1); rn:R00754)
27. Acetaldehyde <=> Acetate (catalysed by (aldC, aldehyde dehydrogenase (EC:1.2.1.-) (Rv0147), aldA, aldehyde dehydrogenase (EC:1.2.1.3) (Rv0458)); rn:R00711)
28. Acetate -> Acetyl-CoA (catalysed by acs; rn:R00235)
29. Acetyl-CoA -> [Citrate cycle (TCA cycle)] (maplink;14;18; compound; 66)
30. Acetyl-CoA <=> [Dihydrolipoyllysine- residue acetyltransferase] S-acetyldihydrolipoyllysine (also taking part, side not shown in the drawing: Enzyme N6-(dihydrolipoyl)lysine; catalysed by pdhC (bkdC); rn:R02569)
31. [Citrate cycle (TCA cycle)] -> Oxaloacetate (maplink;18;76; compound; 77)
32. Oxaloacetate -> Phosphoenolpyruvate (catalysed by pckA; rn:R00341)

Members (24): bkdB, ppgK, acs, adh, adhB, adhD, bkdA, adhA, lpdA, aldC, Rv0794c, Rv0147, aceE, pfkB, pfkA, pgi, lpdC, aldA, Rv0458, Rv0843, adhE1, Rv0650, bkdC, pckA

Compounds: beta-D-fructose-(1,6)PP, Acetate, D-Glyceraldehyde 3-phosphate, Pyruvate, (1,3)-diPhospho-D-glyceroyl, 2-(alpha-Hydroxyethyl) thiamine diphosphate, Glycerone phosphate, beta-D-fructose-6P, Enzyme N6-(dihydrolipoyl)lysine, [Dihydrolipoyllysine- residue acetyltransferase] S-acetyldihydrolipoyllysine, Enzyme N6-(lipoyl)lysine, Phosphoenolpyruvate, alpha-D-glucose-6P, 2-Phospho-D-glycerate, Acetaldehyde, Beta-D-Glucose 6-phosphate, D-Glucose 1-phosphate, Thiamin diphosphate, 3-Phospho-D-glycerate, alpha-D-glucose, beta-D-glucose, Oxaloacetate, Acetyl-CoA, Ethanol

Linked pathways: Carbon fixation in photosynthetic organisms; Pentose phosphate pathway; Citrate cycle (TCA cycle); Starch and sucrose metabolism
Notes on components:
- pdhB (bkdB): Original kegg element: gene;13;mtu:Rv0843 mtu:Rv2241 mtu:Rv2496c mtu:Rv2497c
- ppgK: Original kegg element: gene;43;mtu:Rv2702
- acs: Original kegg element: gene;91;mtu:Rv3667
- adh: Original kegg element: gene;10;mtu:Rv0162c mtu:Rv0761c mtu:Rv1530 mtu:Rv1862
- pykA: Original kegg element: gene;17;mtu:Rv1617
- adhB: Original kegg element: gene;10;mtu:Rv0162c mtu:Rv0761c mtu:Rv1530 mtu:Rv1862
- adhD: Original kegg element: gene;9;mtu:Rv3045
- tpi: Original kegg element: gene;23;mtu:Rv1438
- pdhA (bkdA): Original kegg element: gene;12;mtu:Rv0843 mtu:Rv2241 mtu:Rv2496c mtu:Rv2497c
- adhA: Original kegg element: gene;10;mtu:Rv0162c mtu:Rv0761c mtu:Rv1530 mtu:Rv1862
- lpdA: Original kegg element: gene;41;mtu:Rv0462 mtu:Rv0794c mtu:Rv3303c
- aldC: Original kegg element: gene;2;mtu:Rv0147 mtu:Rv0458 mtu:Rv0768 mtu:Rv2858c
- pdhB (bkdB): Original kegg element: gene;12;mtu:Rv0843 mtu:Rv2241 mtu:Rv2496c mtu:Rv2497c
- eno: Original kegg element: gene;19;mtu:Rv1023
- oxidoreductase (Rv0794c): Original kegg element: gene;41;mtu:Rv0462 mtu:Rv0794c mtu:Rv3303c
- aldehyde dehydrogenase (EC:1.2.1.-) (Rv0147): Original kegg element: gene;2;mtu:Rv0147 mtu:Rv0458 mtu:Rv0768 mtu:Rv2858c
- gap: Original kegg element: gene;21;mtu:Rv1436
- aceE: Original kegg element: gene;13;mtu:Rv0843 mtu:Rv2241 mtu:Rv2496c mtu:Rv2497c
- pfkB: Original kegg element: gene;24;mtu:Rv2029c mtu:Rv3010c
- sugar kinase (EC:2.7.1.2): Original kegg element: gene;35;mtu:Rv0650
- pgk: Original kegg element: gene;42;mtu:Rv1437
- pdhA (bkdA): Original kegg element: gene;13;mtu:Rv0843 mtu:Rv2241 mtu:Rv2496c mtu:Rv2497c
- pfkA: Original kegg element: gene;24;mtu:Rv2029c mtu:Rv3010c
- pgi: Original kegg element: gene;29;mtu:Rv0946c
- phosphoglycerate mutase (phosphoglyceromutase) (EC:5.4.2.1): Original kegg element: gene;20;mtu:Rv0489 mtu:Rv2419c mtu:Rv3214
- lpd (lpdC): Original kegg element: gene;41;mtu:Rv0462 mtu:Rv0794c mtu:Rv3303c
- fba: Original kegg element: gene;1;mtu:Rv0363c
- aldA: Original kegg element: gene;2;mtu:Rv0147 mtu:Rv0458 mtu:Rv0768 mtu:Rv2858c
- pgmA: Original kegg element: gene;28;mtu:Rv3068c mtu:Rv3257c
- aldehyde dehydrogenase (EC:1.2.1.3) (Rv0458): Original kegg element: gene;2;mtu:Rv0147 mtu:Rv0458 mtu:Rv0768 mtu:Rv2858c
- dehydrogenase (Rv0843): Original kegg element: gene;13;mtu:Rv0843 mtu:Rv2241 mtu:Rv2496c mtu:Rv2497c
- dehydrogenase (Rv0843): Original kegg element: gene;12;mtu:Rv0843 mtu:Rv2241 mtu:Rv2496c mtu:Rv2497c
- adhE1: Original kegg element: gene;10;mtu:Rv0162c mtu:Rv0761c mtu:Rv1530 mtu:Rv1862
- sugar kinase (EC:2.7.-.-) (Rv0650): Original kegg element: gene;31;mtu:Rv0650
- glpX: Original kegg element: gene;25;mtu:Rv1099c
- pdhC (bkdC): Original kegg element: gene;14;mtu:Rv2495c
- ppgK: Original kegg element: gene;44;mtu:Rv2702
- pckA: Original kegg element: gene;76;mtu:Rv0211
- aceE: Original kegg element: gene;12;mtu:Rv0843 mtu:Rv2241 mtu:Rv2496c mtu:Rv2497c
References:
- Ganapathy U et al. (2015) Two enzymes with redundant fructose bisphosphatase activity sustain gluconeogenesis and virulence in Mycobacterium tuberculosis. Nat Commun. PMID 26258286